(4Z,7Z,10Z,13Z,16Z,19Z)-docosahexaenoyl-CoA + malonyl-CoA + H(+) = 3-oxo-(6Z,9Z,12Z,15Z,18Z,21Z)-tetracosahexaenoyl-CoA + CO2 + CoA
Rhea reaction RHEA:36943

Participants:
- (4Z,7Z,10Z,13Z,16Z,19Z)-docosahexaenoyl-CoA [(4Z,7Z,10Z,13Z,16Z,19Z)-docosahexaenoyl-CoA(4−)]: CHEBI:74298; formula C43H62N7O17P3S, charge -4; SMILES CC/C=C\C/C=C\C/C=C\C/C=C\C/C=C\C/C=C\CCC(=O)SCCNC(=O)CCNC(=O)[C@H](O)C(C)(C)COP(=O)([O-])OP(=O)([O-])OC[C@H]1O[C@@H](n2cnc3c(N)ncnc32)[C@H](O)[C@@H]1OP(=O)([O-])[O-]
- malonyl-CoA [malonyl-CoA(5−)]: CHEBI:57384; formula C24H33N7O19P3S, charge -5; SMILES CC(C)(COP(=O)([O-])OP(=O)([O-])OC[C@H]1O[C@@H](n2cnc3c(N)ncnc32)[C@H](O)[C@@H]1OP(=O)([O-])[O-])[C@@H](O)C(=O)NCCC(=O)NCCSC(=O)CC(=O)[O-]
- H(+) [hydron]: CHEBI:15378; formula H, charge 1; SMILES [H+]
- 3-oxo-(6Z,9Z,12Z,15Z,18Z,21Z)-tetracosahexaenoyl-CoA [(6Z,9Z,12Z,15Z,18Z,21Z)-3-oxotetracosahexaenoyl-CoA(4−)]: CHEBI:74304; formula C45H64N7O18P3S, charge -4; SMILES CC/C=C\C/C=C\C/C=C\C/C=C\C/C=C\C/C=C\CCC(=O)CC(=O)SCCNC(=O)CCNC(=O)[C@H](O)C(C)(C)COP(=O)([O-])OP(=O)([O-])OC[C@H]1O[C@@H](n2cnc3c(N)ncnc32)[C@H](O)[C@@H]1OP(=O)([O-])[O-]
- CO2 [carbon dioxide]: CHEBI:16526; formula CO2, charge 0; SMILES O=C=O
- CoA [coenzyme A(4−)]: CHEBI:57287; formula C21H32N7O16P3S, charge -4; SMILES CC(C)(COP(=O)([O-])OP(=O)([O-])OC[C@H]1O[C@@H](n2cnc3c(N)ncnc32)[C@H](O)[C@@H]1OP(=O)([O-])[O-])[C@@H](O)C(=O)NCCC(=O)NCCS
Reaction SMILES (left to right): CC/C=C\C/C=C\C/C=C\C/C=C\C/C=C\C/C=C\CCC(=O)SCCNC(=O)CCNC(=O)[C@H](O)C(C)(C)COP(=O)([O-])OP(=O)([O-])OC[C@H]1O[C@@H](N2C=NC3=C2N=CN=C3N)[C@H](O)[C@@H]1OP(=O)([O-])[O-].CC(C)(COP(=O)([O-])OP(=O)([O-])OC[C@H]1O[C@@H](N2C=NC3=C2N=CN=C3N)[C@H](O)[C@@H]1OP(=O)([O-])[O-])[C@@H](O)C(=O)NCCC(=O)NCCSC(=O)CC(=O)[O-].[H+]>>CC/C=C\C/C=C\C/C=C\C/C=C\C/C=C\C/C=C\CCC(=O)CC(=O)SCCNC(=O)CCNC(=O)[C@H](O)C(C)(C)COP(=O)([O-])OP(=O)([O-])OC[C@H]1O[C@@H](N2C=NC3=C2N=CN=C3N)[C@H](O)[C@@H]1OP(=O)([O-])[O-].O=C=O.CC(C)(COP(=O)([O-])OP(=O)([O-])OC[C@H]1O[C@@H](N2C=NC3=C2N=CN=C3N)[C@H](O)[C@@H]1OP(=O)([O-])[O-])[C@@H](O)C(=O)NCCC(=O)NCCS
Status: approved, chemically balanced.
Gene Ontology function: GO:0009922 fatty acid elongase activity
Specific form of: a long-chain fatty acyl-CoA + malonyl-CoA + H(+) = a long-chain 3-oxo-fatty acyl-CoA + CO2 + CoA (RHEA:87635)

Enzymes curated in Swiss-Prot (4 proteins, 4 organisms):
- Mus musculus (Mouse): Elovl4, Very long chain fatty acid elongase 4 (Q9EQC4; physiological direction left-to-right; experimental; PMID:22158834)
- Homo sapiens (Human): ELOVL4, Very long chain fatty acid elongase 4 (Q9GZR5; physiological direction left-to-right; by similarity)
- Macaca fascicularis (Crab-eating macaque) (Cynomolgus monkey): ELOVL4, Very long chain fatty acid elongase 4 (Q95K73; physiological direction left-to-right; by similarity)
- Macaca mulatta (Rhesus macaque): ELOVL4, Very long chain fatty acid elongase 4 (Q3S8M4; physiological direction left-to-right; by similarity)

Literature: PMID:22158834
